Curated chemical-gene interactions, Comparative Toxicogenomics Database
Organism: Danio rerio

Interactions in context:
- [Teratogens results in increased abundance of the compound] which results in increased expression of CASP3 protein (PMID 37531284)

Effects on cell and tissue processes:
- [Teratogens results in increased abundance of the compound] which results in decreased cell population proliferation, in Embryo, Nonmammalian, Neural Crest (PMID 37531284)
- [Teratogens results in increased abundance of the compound] which results in decreased neural crest cell migration, in Embryo, Nonmammalian, Neural Crest (PMID 37531284)
- [Teratogens results in increased abundance of the compound] which results in increased positive regulation of apoptotic process, in Embryo, Nonmammalian, Neural Crest (PMID 37531284)
- [Teratogens results in increased abundance of the compound] which results in increased positive regulation of cysteine-type endopeptidase activity involved in apoptotic process, in Embryo, Nonmammalian, Neural Crest (PMID 37531284)

Compound: Salicylic Acid (MeSH D020156)
